GTF2H1: pathway-derived functional interactions
Reactome functional interaction network. Organism: Homo sapiens.

GTF2H1 acts on [catalysis, same complex, shared input] GTF2A1, GTF2A2, GTF2B, GTF2E1, GTF2E2, RPS27A, TAF1, TAF10, TAF11, TAF12, TAF13, TAF15, TAF1L, TAF2, TAF3, TAF4, TAF4B, TAF5, TAF6, TAF7, TAF9, TAF9B, TBP, UBA52, UBB, UBC.
GTF2H1 acts on and is acted on by [catalysis, same complex, shared input] CCNH, CDK7, ERCC2, ERCC3, GTF2F1, GTF2F2, GTF2H2, GTF2H3, GTF2H4, GTF2H5, MNAT1, POLR2A, POLR2B, POLR2C, POLR2D, POLR2E, POLR2F, POLR2G, POLR2H, POLR2I, POLR2J, POLR2K, POLR2L.
GTF2H1 is acted on by [activation, same complex, shared input] ELL.
GTF2H1 is acted on by [activation] CBX3, H3-3A, H3C1, H3C15, H4C1.
GTF2H1 is acted on by [catalysis, same complex, shared input] CTDP1.
GTF2H1 is acted on by [catalysis] LIG1, LIG3, RNF111, XRCC1.
GTF2H1 is acted on by [expression control] ELF1, JUND, MAX, MYC, NFE2, USF1, USF2.
GTF2H1 is functionally linked, without direction, to [same complex, shared input] AFF4, AQR, CAVIN1, CCNK, CCNT1, CCNT2, CDC73, CDK12, CDK9, CETN2, CHD1L, CTR9, CUL4A, CUL4B, DDB1, DDB2, EAF1, EAF2, ELOA, ELOA2, ELOB, ELOC, ERCC1, ERCC4, ERCC5, ERCC6, ERCC8, ISY1, IWS1, LEO1, MLLT1, MLLT3, NELFA, NELFB, NELFCD, NELFE, PAF1, PARP1, PCNA, POLD1, POLD2, POLD3, POLD4, POLK, POLR1A, POLR1B, POLR1C, POLR1D, POLR1E, POLR1F, POLR1G, POLR1H, PPIE, PRPF19, RAD23B, RBX1, RFC1, RFC2, RFC3, RFC4, RFC5, RNGTT, RNMT, RPA1, RPA2, RPA3, RRN3, RTF1, SKIC8, SSRP1, SUPT16H, SUPT4H1, SUPT5H, SUPT6H, TAF1A, TAF1B, TAF1C, TAF1D, TCEA1, TTF1, UBTF, USP7, UVSSA, XAB2, XPA, XPC, ZNF830.
GTF2H1 is functionally linked, without direction, to [same complex] SUMO1, SUMO2, SUMO3.
GTF2H1 is functionally linked, without direction, to [shared input] COPS2, COPS3, COPS4, COPS5, COPS6, COPS7A, COPS7B, COPS8, GPS1, NCBP1, NCBP2, UBE2N, UBE2V2.